# Prasugrel Action (PW122427)

Organism: Homo sapiens
Category: Drug Action

## Proteins
P2Y purinoceptor 12 (P2RY12, Q9H244); Adenylate cyclase type 10 (ADCY10, Q96PN6)

## Compounds and other labels in the diagram
Activation; Adenosine diphosphate; Calcium; Cangrelor; Magnesium; Protein

## References
PMID 18485086, PMID 23083110, PMID 28520385, PMID 20874669